Lgsn (MGI:MGI:2672844)
Organism: Mus musculus
Type: Gene Ontology causal activity model

Annotated activities:
- Lgsn has protein binding; input Vim [PMID 18178558]
- Lgsn has protein binding; input Bfsp2 [PMID 18178558]
Other statements:
- Lgsn (located in plasma membrane (part of secondary lens fiber)) [PMID 18178558]